RDH11 (Retinol dehydrogenase 11, Q8TC12), Homo sapiens
======================================================

Lipid metabolism enzyme curated in SwissLipids (SLP:000001785). Curated reactions: 3.

1. all-trans-retinal + NADPH + H(+) => all-trans-retinol + NADP(+) (RHEA:25035)
2. 11-cis-retinal + NADPH + H(+) => 11-cis-retinol + NADP(+) (RHEA:54914)
3. 9-cis-retinal + NADPH + H(+) => 9-cis-retinol + NADP(+) (RHEA:54918)